Pathway: 3-deoxy-D-manno-octulosonate biosynthesis
Organism: Synechococcus sp. (strain WH7803)

Class: Carbohydrate biosynthesis

Sub-pathway: 3-deoxy-D-manno-octulosonate from D-ribulose 5-phosphate
Step 2 of 3: 2-dehydro-3-deoxyphosphooctonate aldolase, gene kdsA (SynWH7803_0231), UniProt A5GI92, EC 2.5.1.55
  D-arabinose 5-phosphate + phosphoenolpyruvate + H2O = 3-deoxy-alpha-D-manno-2-octulosonate-8-phosphate + phosphate [RHEA:14053]
  Location: Cytoplasm
  Evidence for the pathway: by sequence model
